Relations of Homo sapiens FOXB1 in Comparative Toxicogenomics Database, through Pathway Commons

FOXB1 is affected by 4,4'-sulfonyldiphenol [PMID 31601247]; Zinc deficiency [PMID 18356318]; arsenite(3-) [PMID 23974009]; benzo[a]pyrene [PMID 27901495]; bisphenol A [PMID 31601247]; fonofos [PMID 22847954]; genistein [PMID 25136773]; iron dichloride [PMID 35984750]; nickel atom [PMID 14575637]; parathion [PMID 22847954]; sodium arsenite [PMID 34032870]; terbufos [PMID 22847954]; trichostatin A [PMID 14575637]; triclosan [PMID 30510588].